BIOTIN_BIOSYNTHESIS_II
Arabidopsis thaliana, PlantGSEA

biotin biosynthesis II

Collection: other

Genes (7):
- AT4G32360 (Pyridine nucleotide-disulfide oxidoreductase family protein)
- BIO1 (adenosylmethionine-8-amino-7-oxononanoate transaminase)
- BIO2 (Radical SAM superfamily protein)
- BIOF (biotin F)
- MFDX1 (mitochondrial ferredoxin 1)
- MFDX2 (MITOCHONDRIAL FERREDOXIN 2)
- NFS1 (nitrogen fixation S (NIFS)-like 1)
